# Polyphosphate kinase (gene PPK, UniProt A7I3Z5, HMDBP14032); also called ATP-polyphosphate phosphotransferase, Polyphosphoric acid kinase

Organism: Campylobacter hominis ATCC BAA-381
EC: 2.7.4.1
Specific function: Catalyzes the reversible transfer of the terminal phosphate of ATP to form a long-chain polyphosphate (polyP).
Domains: PP_kinase (PF02503), PP_kinase_C (PF13090), PP_kinase_C_1 (PF17941), PP_kinase_N (PF13089)

## Associated metabolites
Phosphohistidine

## Pathways
Oxidative phosphorylation (map00190); RNA degradation (map03018)

## Gene Ontology
Biological process: polyphosphate biosynthetic process
Cellular component: polyphosphate kinase complex
Molecular function: metal ion binding; ATP binding; polyphosphate kinase activity